Receptor: Pard3
Organism: Mus musculus
Protein name: Partitioning defective 3 homolog

Ligands in cell-cell communication lists:
Gzma (Granzyme A): listed by CellChatDB v2, LIANA mouse consensus; PARs signalling; secreted signaling; KEGG: mmu04080
Plg (Plasminogen): listed by CellChatDB v2, LIANA mouse consensus; PARs signalling; secreted signaling; KEGG: mmu04080
Prss2 (Anionic trypsin-2): listed by CellChatDB v2, LIANA mouse consensus; PARs signalling; secreted signaling; KEGG: mmu04080
Try10: listed by CellChatDB v2, LIANA mouse consensus; PARs signalling; secreted signaling; KEGG: mmu04080
Try4 (Trypsin-4): listed by CellChatDB v2, LIANA mouse consensus; PARs signalling; secreted signaling; KEGG: mmu04080
Try5 (Trypsin-5): listed by CellChatDB v2, LIANA mouse consensus; PARs signalling; secreted signaling; KEGG: mmu04080
Ctsg (Cathepsin G): listed by CellChatDB v2; PARs signalling; secreted signaling; KEGG: mmu04080
F2 (Prothrombin): listed by CellChatDB v2; PARs signalling; secreted signaling; KEGG: mmu04080
Prss3l: listed by CellChatDB v2; PARs signalling; secreted signaling; KEGG: mmu04080